ISF1 (SGD:S000004686)
Organism: Saccharomyces cerevisiae S288C
Type: Gene Ontology causal activity model

Annotated activities:
- ISF1 acts in aerobic respiration [genetic interaction: PMID 8208248]
- ISF1 has no recorded molecular function [no data found: GO_REF:0000015]
Other statements:
- ISF1 has no recorded location [no data found: GO_REF:0000015]